Drug group: Tenapanor
KEGG drug group DG03072

Class
  Metabolizing enzyme substrate
  DG01633  CYP3A/CYP3A4 substrate
  DG02913  CYP3A4 substrate
  DG02925  CYP3A5 substrate

Members
  D11652  Tenapanor (USAN/INN)
  D11653  Tenapanor hydrochloride (JAN/USAN)  <JP/US>

Comment
  ATC code: A06AX08
